Pathway: selenocysteinyl-tRNA(Sec) biosynthesis
Organism: Salmonella choleraesuis (strain SC-B67)

Class: Aminoacyl-tRNA biosynthesis

Sub-pathway: L-seryl-tRNA(Sec) from L-serine and tRNA(Sec)
Step 1 of 1: Serine--tRNA ligase, gene serS (SCH_0917), UniProt Q57R38, EC 6.1.1.11
  tRNA(Ser) + L-serine + ATP = L-seryl-tRNA(Ser) + AMP + diphosphate + H(+) [RHEA:12292]
  tRNA(Sec) + L-serine + ATP = L-seryl-tRNA(Sec) + AMP + diphosphate + H(+) [RHEA:42580]
  Location: Cytoplasm
  Evidence for the pathway: by sequence model

Sub-pathway: selenocysteinyl-tRNA(Sec) from L-seryl-tRNA(Sec) (bacterial route)
Step 1 of 1: L-seryl-tRNA(Sec) selenium transferase, gene selA (SCH_3607), UniProt Q57IE9, EC 2.9.1.1
  L-seryl-tRNA(Sec) + selenophosphate + H(+) = L-selenocysteinyl-tRNA(Sec) + phosphate [RHEA:22728]
  Cofactors: pyridoxal 5'-phosphate
  Location: Cytoplasm
  Evidence for the pathway: by sequence model
